cilia- and flagella-associated protein 99
KEGG ortholog K25608
Symbol: CFAP99

Functional classification
  KEGG Orthology (KO) > Brite Hierarchies > Protein families: signaling and cellular processes > Cilium and associated proteins
  Cilium and associated proteins > Motile cilia and associated proteins > Sperm associated proteins

Genes in model organisms
  Homo sapiens (human): CFAP99
  Mus musculus (house mouse): Cfap99
  Rattus norvegicus (rat): Cfap99
  Danio rerio (zebrafish): cfap99
